PAK5: pathway-derived functional interactions
Reactome functional interaction network. Organism: Homo sapiens.

PAK5 acts on and is acted on by [activation, same complex, shared input] CDC42, RAC1.
PAK5 is functionally linked, without direction, to [same complex, same reaction] CHRM1, CHRNA1.
PAK5 is functionally linked, without direction, to [same complex, shared input] LAMA3, LAMA5, LAMC1, LAMC2, RAPSN, RHOD, RHOH.
PAK5 is functionally linked, without direction, to [same complex] AGRN, ARHGEF6, ARHGEF7, DAG1, DMD, ITGB1, JAK2, MUSK.